SNCA: innate immunity interactions
Curated in InnateDB. Organism: Homo sapiens.

- GRK5 phosphorylates SNCA (phosphorylation reaction; SNCA as enzyme target, GRK5 as enzyme). protein kinase assay, PMID 10852916